MNXR181869: aldehyde dehydrogenase [NAD(P)+]

Reaction: tetradecanal + NADP(+) + H2O = (3E,5Z)-tetradecadienoate + NADPH
Not balanced or not checked.
Compounds:
- tetradecanal (MNXM13002; chebi:84067), C14H28O, charge 0, SMILES CCCCCCCCCCCCCC=O
- NADP(+) (MNXM5; chebi:58349), C21H25N7O17P3, charge -3, SMILES NC(=O)C1=CC=C[N+]([C@@H]2O[C@H](COP(=O)([O-])OP(=O)([O-])OC[C@H]3O[C@@H](N4C=NC5=C4N=CN=C5N)[C@H](OP(=O)([O-])[O-])[C@@H]3O)[C@@H](O)[C@H]2O)=C1
- H2O (WATER; mnx:WATER), H2O, charge 0, SMILES [H]O[H]
- (3E,5Z)-tetradecadienoate (MNXM14487; chebi:71590), C14H23O2, charge -1, SMILES CCCCCCCC/C=C\C=C\CC(=O)[O-]
- NADPH (MNXM738702; chebi:57783), C21H26N7O17P3, charge -4, SMILES NC(=O)C1=CN([C@@H]2O[C@H](COP(=O)([O-])OP(=O)([O-])OC[C@H]3O[C@@H](N4C=NC5=C4N=CN=C5N)[C@H](OP(=O)([O-])[O-])[C@@H]3O)[C@@H](O)[C@H]2O)C=CC1
EC numbers: 1.2.1.5 (aldehyde dehydrogenase [NAD(P)(+)])

The same reaction in each source database:
- ModelSEED rxn36558 (aldehyde dehydrogenase [NAD(P)+]; ALDEHYDE-DEHYDROGENASE-NADORNOP+-RXN.c.metaexp.CPD-7886_CPD0-1159_NADP_NADPH; ALDH; aldehyde:NAD(P)+ oxidoreductase): H2O + NADP + tetradecanal = NADPH + 6 H+ + 3,5-tetradecadienoate
